Pathway: fatty acid biosynthesis
Organism: Cereibacter sphaeroides (strain ATCC 17029 / ATH 2.4.9) (Rhodobacter sphaeroides)

Class: Lipid metabolism

Member: Acyl carrier protein, gene acpP (Rsph17029_1125), UniProt A3PIR9
  Location: Cytoplasm
  Function: Carrier of the growing fatty acid chain in fatty acid biosynthesis.
  Evidence for the pathway: by sequence model
Member: Beta-ketoacyl-[acyl-carrier-protein] synthase III, gene fabH (Rsph17029_1270), UniProt A3PJ64, EC 2.3.1.180
  malonyl-[ACP] + acetyl-CoA + H(+) = 3-oxobutanoyl-[ACP] + CO2 + CoA [RHEA:12080]
  Location: Cytoplasm
  Evidence for the pathway: by sequence model
